Pathway: myo-inositol metabolism
Organism: Thermotoga maritima (strain ATCC 43589 / DSM 3109 / JCM 10099 / NBRC 100826 / MSB8)

Class: Polyol metabolism

Member: Myo-inositol 2-dehydrogenase, gene iolG (TM_0414), UniProt Q9WYP5, EC 1.1.1.18
  myo-inositol + NAD(+) = scyllo-inosose + NADH + H(+) [RHEA:16949] PMID:23441918
  Function: Catalyzes the NAD(+)-dependent oxidation of myo-inositol (MI) to 2-keto-myo-inositol (scyllo-inosose), and thus probably functions in a myo-inositol degradation pathway together with IolM, IolN and IolO. Has no activity with scyllo-inositol and much reduced activity (78-fold lower catalytic efficiency) with 1D-chiro-inositol.
  Evidence for the pathway: curator inference (PMID:23441918)
Member: Scyllo-inosose 3-dehydrogenase, gene iolM (TM_0412), UniProt Q9WYP3, EC 1.1.1.-
  scyllo-inosose + NAD(+) = 3-dehydro-scyllo-inosose + NADH + H(+) [RHEA:53284] PMID:23441918
  Cofactors: Zn(2+)
  Evidence for the pathway: curator inference (PMID:23441918)
Member: 3-dehydro-scyllo-inosose hydrolase, gene iolN (TM_0413), UniProt Q9WYP4, EC 3.7.1.-
  3-dehydro-scyllo-inosose + H2O = 5-dehydro-L-gluconate + H(+) [RHEA:53288] PMID:23441918
  Cofactors: Zn(2+)
  Evidence for the pathway: curator inference (PMID:23441918)
Member: 5-keto-L-gluconate epimerase, gene iolO (TM_0416), UniProt Q9WYP7, EC 5.1.3.-, 5.3.1.-
  5-dehydro-L-gluconate = keto-D-tagaturonate [RHEA:53272] PMID:23441918
  L-ribulose = L-xylulose [RHEA:53268] PMID:28258150
  D-ribulose = D-xylulose [RHEA:51544] PMID:28258150
  keto-D-tagatose = keto-D-sorbose [RHEA:43048] PMID:28258150
  D-allulose = keto-D-fructose [RHEA:42360] PMID:28258150
  D-erythrose = D-erythrulose [RHEA:53180] PMID:28258150
  D-threose = D-erythrulose [RHEA:53280] PMID:28258150
  Cofactors: Mn(2+), Mg(2+), Ni(2+)
  Regulation: Is completely inhibited by EDTA in vitro.
  Function: Catalyzes the reversible epimerization between 5-keto-L-gluconate (5-dehydro-L-gluconate) and D-tagaturonate, and thus probably functions in a myo-inositol degradation pathway together with IolG, IolM and IolN (PubMed:23441918). Is not active on the enantiomer 5-keto-D-gluconate (PubMed:23441918). Was also shown to be a nonphosphorylated sugar isomerase with broad substrate specificity in vitro (PubMed:28258150). Is able to catalyze the reversible C3-epimerization of L-ribulose to L-xylulose, D-ribulose to D-xylulose, D-psicose to D-fructose, and D-tagatose to D-sorbose, with a substrate preference for ketopentoses rather than ketohexoses (PubMed:28258150). Also catalyzes the aldose-ketose isomerization reaction from either D-erythrose or D-threose to D-erythrulose (PubMed:28258150). Exhibits no activity for C4-epimerization of D-tagatose to D-fructose (PubMed:28258150).
  Evidence for the pathway: curator inference (PMID:23441918)
